Reaction: [phosphate](n+1) + GDP = [phosphate](n) + GTP
Not balanced or not checked.

The same reaction in each source database:
- Rhea: [phosphate](n) + GTP = [phosphate](n+1) + GDP

Names: GDP-polyphosphate phosphotransferase
EC numbers: 2.7.4.34 (GDP-polyphosphate phosphotransferase)
Source identifiers: Rhea 55412
MetaNetX MNXR170495
